5-ketooctanal (cpd25682) in ModelSEED biochemistry

formula C8H14O2, charge 0, mass 144.0; SMILES CCCC(=O)CCCC=O; InChIKey NKKMPIXWEPUSCG-UHFFFAOYSA-N

Synonyms: 5-oxooctanal; polyketoacid

MetaCyc CPD-9422

Formed in:
- Pyruvate + H2 + 5-aminooctanal => L-Alanine + 2 H+ + 5-ketooctanal (rxn28410)
Consumed in:
- L-Alanine + 5-ketooctanal <=> Pyruvate + 5-aminooctanal (rxn44473)